iUMNK88_1353: Lipopolysaccharide Biosynthesis / Recycling
Organism: Escherichia coli UMNK88
56 reactions and 43 genes.

1. Core oligosaccharide lipid A transport via ABC system (periplasm) (COLIPAabcpp)
   ATP [cytosol] + Core oligosaccharide lipid A [cytosol] + H2O [cytosol] -> ADP [cytosol] + Core oligosaccharide lipid A [periplasm] + H+ [cytosol] + Phosphate [cytosol]
   Genes: msbA [UMNK88_1067]
   MetaNetX MNXR96844

2. Lipid A core kinase (periplasm) (COLIPAKpp)
   Core oligosaccharide lipid A + Undecaprenyl diphosphate -> Core oligosaccharide lipid A diphosphate + Undecaprenyl phosphate  (periplasm)
   Genes: UMNK88_2722
   MetaNetX MNXR96842

3. Core oligosaccharide lipid A diphosphate transport via ABC system (periplasm to extracellular) (COLIPAPabctex)
   ATP [cytosol] + Core oligosaccharide lipid A diphosphate [periplasm] + H2O [cytosol] -> ADP [cytosol] + Core oligosaccharide lipid A diphosphate [extracellular space] + H+ [cytosol] + Phosphate [cytosol]
   Genes: lptA [UMNK88_3962] and UMNK88_3963 and UMNK88_3961 and UMNK88_5207 and UMNK88_5208
   MetaNetX MNXR96843

4. Undecaprenyl phosphate transport (cytoplasm to periplasm) (UDCPPtppi)
   Undecaprenyl phosphate [periplasm] -> Undecaprenyl phosphate [cytosol]
   MetaNetX MNXR105045

5. Undecaprenyl phosphate-L-Ara4FN transferase (UPLA4FNT)
   Undecaprenyl phosphate + Uridine 5''-diphospho-{beta}-4-deoxy-4-formamido-L-arabinose -> Undecaprenyl phosphate-4-amino-4-formyl-L-arabinose + UDP  (cytosol)
   Genes: UMNK88_2806
   MetaNetX MNXR105133

6. Undecaprenyl phosphate-L-Ara4FN formylase (UPLA4FNF)
   H2O + Undecaprenyl phosphate-4-amino-4-formyl-L-arabinose -> Formate + Undecaprenyl phosphate-4-amino-4-deoxy-L-arabinose  (cytosol)
   Genes: UMNK88_2808
   MetaNetX MNXR105132

7. Transport (cytoplasm to periplasm) (ULA4Ntppi)
   Undecaprenyl phosphate-4-amino-4-deoxy-L-arabinose [cytosol] -> Undecaprenyl phosphate-4-amino-4-deoxy-L-arabinose [periplasm]
   Genes: UMNK88_2810 and UMNK88_2812
   MetaNetX MNXR105114

8. 4-amino-4-deoxy-L-arabinotransferase (LPS lipid A modification, periplasmic face of membrane)) (LA4NTpp)
   Core oligosaccharide lipid A + Undecaprenyl phosphate-4-amino-4-deoxy-L-arabinose -> 4-Amino-4-deoxy-L-arabinose modified core oligosaccharide lipid A + Undecaprenyl phosphate  (periplasm)
   Genes: UMNK88_2809
   MetaNetX MNXR100954

9. Arabinose modified core oligosaccharide lipid A transport via ABC system (periplasm to extracellular) (ACOLIPAabctex)
   4-Amino-4-deoxy-L-arabinose modified core oligosaccharide lipid A [periplasm] + ATP [cytosol] + H2O [cytosol] -> 4-Amino-4-deoxy-L-arabinose modified core oligosaccharide lipid A [extracellular space] + ADP [cytosol] + H+ [cytosol] + Phosphate [cytosol]
   Genes: lptA [UMNK88_3962] and UMNK88_3963 and UMNK88_3961 and UMNK88_5207 and UMNK88_5208
   MetaNetX MNXR95378

10. Core oligosaccharide lipid A transport via ABC system (periplasm to extracellular) (COLIPAabctex)
   ATP [cytosol] + Core oligosaccharide lipid A [periplasm] + H2O [cytosol] -> ADP [cytosol] + Core oligosaccharide lipid A [extracellular space] + H+ [cytosol] + Phosphate [cytosol]
   Genes: lptA [UMNK88_3962] and UMNK88_3963 and UMNK88_3961 and UMNK88_5207 and UMNK88_5208
   MetaNetX MNXR96845

11. Core oligosaccharide lipid A:hexadecanoate transferase (n-C16:0) (extracellular membrane) (LIPAHT2ex)
   Core oligosaccharide lipid A + H+ + Hexadecanoate (n-C16:0) -> H2O + Hepta-acylated core oligosaccharide lipid A (E. coli)  (extracellular space)
   Genes: crcA [UMNK88_658]
   MetaNetX MNXR101078

12. Enterobacterial common antigen (x4) core oligosaccharide lipid A transport via ABC system (periplasm to extracellular) (ECA4COLIPAabctex)
   ATP [cytosol] + (enterobacterial common antigen)x4 core oligosaccharide lipid A [periplasm] + H2O [cytosol] -> ADP [cytosol] + (enterobacterial common antigen)x4 core oligosaccharide lipid A [extracellular space] + H+ [cytosol] + Phosphate [cytosol]
   Genes: lptA [UMNK88_3962] and UMNK88_3963 and UMNK88_3961 and UMNK88_5207 and UMNK88_5208
   MetaNetX MNXR97871

13. Enterobacterial common antigen transferase (flippase, cytoplasm to periplasm) (ECAtpp)
   Undecaprenyl-diphospho N-acetylglucosamine-N-acetylmannosaminuronate-N-acetamido-4,6-dideoxy-D-galactose [cytosol] -> Undecaprenyl-diphospho N-acetylglucosamine-N-acetylmannosaminuronate-N-acetamido-4,6-dideoxy-D-galactose [periplasm]
   Genes: UMNK88_4601
   MetaNetX MNXR97878

14. Enterobacterial common antigen polymerase (periplasm) (ECAP1pp)
   2 Undecaprenyl-diphospho N-acetylglucosamine-N-acetylmannosaminuronate-N-acetamido-4,6-dideoxy-D-galactose -> (enterobacterial common antigen)x2 undecaprenyl-diphosphate + H+ + Undecaprenyl diphosphate  (periplasm)
   Genes: UMNK88_4603 and UMNK88_4594
   MetaNetX MNXR97874

15. Enterobacterial common antigen polymerase (periplasm) (ECAP2pp)
   (enterobacterial common antigen)x2 undecaprenyl-diphosphate + Undecaprenyl-diphospho N-acetylglucosamine-N-acetylmannosaminuronate-N-acetamido-4,6-dideoxy-D-galactose -> (enterobacterial common antigen)x3 undecaprenyl-diphosphate + H+ + Undecaprenyl diphosphate  (periplasm)
   Genes: UMNK88_4603 and UMNK88_4594
   MetaNetX MNXR142826

16. Enterobacterial common antigen polymerase (periplasm) (ECAP3pp)
   (enterobacterial common antigen)x3 undecaprenyl-diphosphate + Undecaprenyl-diphospho N-acetylglucosamine-N-acetylmannosaminuronate-N-acetamido-4,6-dideoxy-D-galactose -> (enterobacterial common antigen)x4 undecaprenyl-diphosphate + H+ + Undecaprenyl diphosphate  (periplasm)
   Genes: UMNK88_4603 and UMNK88_4594
   MetaNetX MNXR142827

17. Glucosyltransferase I (LPS core synthesis) (GLCTR1)
   Inner core oligosaccharide lipid A (E coli) + UDPglucose -> Glucosyl-inner core oligosaccharide lipid A + H+ + UDP  (cytosol)
   Genes: UMNK88_4415
   MetaNetX MNXR143137

18. KDO(2)-lipid IV A transport via ABC system (periplasm to extracellular) (K2L4Aabctex)
   ATP [cytosol] + H2O [cytosol] + KDO(2)-lipid IV(A) [periplasm] -> ADP [cytosol] + H+ [cytosol] + KDO(2)-lipid IV(A) [extracellular space] + Phosphate [cytosol]
   Genes: lptA [UMNK88_3962] and UMNK88_3963 and UMNK88_3961 and UMNK88_5207 and UMNK88_5208
   MetaNetX MNXR100900

19. 3-deoxy -D-manno-octulosonic -acid 8-phosphate synthase (KDOPS), EC 2.5.1.55
   D-Arabinose 5-phosphate + H2O + Phosphoenolpyruvate -> 3-Deoxy-D-manno-octulosonate 8-phosphate + Phosphate  (cytosol)
   Genes: kdsA [UMNK88_1531]
   Rhea 14054, 14053; KEGG R03254; MetaNetX MNXR141202

20. 3-deoxy-manno-octulosonate-8-phosphatase (KDOPP), EC 3.1.3.45
   H2O + 3-Deoxy-D-manno-octulosonate 8-phosphate -> 3-Deoxy-D-manno-2-octulosonate + Phosphate  (cytosol)
   Genes: UMNK88_3960
   Rhea 11501, 11503; MetaNetX MNXR141191

21. 3-deoxy-manno-octulosonate cytidylyltransferase (KDOCT2), EC 2.7.7.38
   CTP + 3-Deoxy-D-manno-2-octulosonate -> CMP-3-deoxy-D-manno-octulosonate + Diphosphate  (cytosol)
   Genes: kdsB [UMNK88_1071]
   Rhea 23449, 23448; MetaNetX MNXR100932

22. 3-deoxy-D-manno-octulosonic acid transferase (MOAT), EC 2.4.99.12
   CMP-3-deoxy-D-manno-octulosonate + 2,3,2'3'-Tetrakis(beta-hydroxymyristoyl)-D-glucosaminyl-1,6-beta-D-glucosamine 1,4'-bisphosphate -> CMP + H+ + KDO-lipid IV(A)  (cytosol)
   Genes: UMNK88_4417
   Rhea 28067, 28068; KEGG R04658; MetaNetX MNXR101683

23. 3-deoxy-D-manno-octulosonic acid transferase (MOAT2), EC 2.4.99.13
   CMP-3-deoxy-D-manno-octulosonate + KDO-lipid IV(A) -> CMP + H+ + KDO(2)-lipid IV(A)  (cytosol)
   Genes: UMNK88_4417
   Rhea 28063, 28062; KEGG R05074, R06285; MetaNetX MNXR101684

24. Endotoxin Synthesis (lauroyl transferase) (EDTXS1), EC 2.3.1.241
   Dodecanoyl-ACP (n-C12:0ACP) + KDO(2)-lipid IV(A) -> Acyl carrier protein + KDO(2)-lipid IV(A) with laurate  (cytosol)
   Genes: lpxL [UMNK88_1320]
   MetaNetX MNXR97899

25. UDP-N-acetylglucosamine acyltransferase (UAGAAT), EC 2.3.1.129
   (R)-3-Hydroxytetradecanoyl-[acyl-carrier protein] + UDP-N-acetyl-D-glucosamine <-> Acyl carrier protein + UDP-3-O-(3-hydroxytetradecanoyl)-N-acetylglucosamine  (cytosol)
   Genes: acpP [UMNK88_1364] and lpxA [UMNK88_186]
   KEGG R04567; MetaNetX MNXR105028

26. UDP-3-O-acetylglucosamine deacetylase (UHGADA), EC 3.5.1.108
   H2O + UDP-3-O-(3-hydroxytetradecanoyl)-N-acetylglucosamine -> Acetate + UDP-3-O-(3-hydroxytetradecanoyl)-D-glucosamine  (cytosol)
   Genes: lpxC [UMNK88_96]
   Rhea 25212, 25209; KEGG R04587; MetaNetX MNXR105110

27. UDP-3-O-(3-hydroxymyristoyl)glucosamine acyltransferase (U23GAAT), EC 2.3.1.191
   (R)-3-Hydroxytetradecanoyl-[acyl-carrier protein] + UDP-3-O-(3-hydroxytetradecanoyl)-D-glucosamine -> Acyl carrier protein + H+ + UDP-2,3-bis(3-hydroxytetradecanoyl)glucosamine  (cytosol)
   Genes: lpxD [UMNK88_184]
   KEGG R04550; MetaNetX MNXR105007

28. Lipid A disaccaride synthase (LPADSS), EC 2.4.1.182
   2,3-Bis(3-hydroxytetradecanoyl)-beta-D-glucosaminyl 1-phosphate + UDP-2,3-bis(3-hydroxytetradecanoyl)glucosamine -> H+ + Lipid A Disaccharide + UDP  (cytosol)
   Genes: lpxB [UMNK88_187]
   Rhea 22668, 22669; KEGG R04606; MetaNetX MNXR101119

29. Tetraacyldisaccharide 4'kinase (TDSK), EC 2.7.1.130
   ATP + Lipid A Disaccharide -> ADP + H+ + 2,3,2'3'-Tetrakis(beta-hydroxymyristoyl)-D-glucosaminyl-1,6-beta-D-glucosamine 1,4'-bisphosphate  (cytosol)
   Genes: lpxK [UMNK88_1068]
   Rhea 20702, 20701; KEGG R04657; MetaNetX MNXR104762

30. UDP-sugar hydrolase (USHD), EC 3.6.1.54
   H2O + UDP-2,3-bis(3-hydroxytetradecanoyl)glucosamine -> 2 H+ + 2,3-Bis(3-hydroxytetradecanoyl)-beta-D-glucosaminyl 1-phosphate + UMP  (cytosol)
   Genes: lpxH [UMNK88_574]
   Rhea 25216, 25215; KEGG R04549; MetaNetX MNXR105170

31. Endotoxin Synthesis (myristoyl transferase) (EDTXS2), EC 2.3.1.243
   KDO(2)-lipid IV(A) with laurate + Myristoyl-ACP (n-C14:0ACP) -> Acyl carrier protein + KDO(2)-lipid (A)  (cytosol)
   Genes: msbB [UMNK88_2327]
   MetaNetX MNXR97901

32. Heptosyltransferase I (LPS core synthesis) (HEPT1), EC 2.4
   ADP-L-glycero-D-manno-heptose + KDO(2)-lipid (A) -> ADP + H+ + Heptosyl-kdo2-lipidA  (cytosol)
   Genes: rfaC [UMNK88_4407]
   Rhea 28404, 28405; MetaNetX MNXR100602

33. Heptosyltransferase II (LPS core synthesis) (HEPT2), EC 2
   ADP-L-glycero-D-manno-heptose + Heptosyl-kdo2-lipidA -> ADP + H+ + Heptosyl-heptosyl-kdo2-lipidA  (cytosol)
   Genes: rfaF [UMNK88_4406]
   Rhea 28539, 28540; MetaNetX MNXR100604

34. LPS heptose kinase I (LPS core synthesis) (HEPK1)
   ATP + Heptosyl-heptosyl-kdo2-lipidA -> ADP + H+ + Phospho-heptosyl-heptosyl-kdo2-lipidA  (cytosol)
   Genes: UMNK88_4414
   MetaNetX MNXR138511

35. Heptosyltransferase III (LPS core synthesis) (HEPT3)
   ADP-L-glycero-D-manno-heptose + Phospho-heptosyl-heptosyl-kdo2-lipidA -> ADP + H+ + Heptosyl-phospho-heptosyl-heptosyl-kdo2-lipidA  (cytosol)
   Genes: rfaQ [UMNK88_4416]
   MetaNetX MNXR100606

36. Lipid A transport via ABC system (periplasm) (LIPAabcpp)
   ATP [cytosol] + H2O [cytosol] + KDO(2)-lipid (A) [cytosol] -> ADP [cytosol] + H+ [cytosol] + KDO(2)-lipid (A) [periplasm] + Phosphate [cytosol]
   Genes: msbA [UMNK88_1067]
   Rhea 35251, 35254; MetaNetX MNXR101082

37. Lipid A transport via ABC system (periplasm to extracellular) (LIPAabctex)
   ATP [cytosol] + H2O [cytosol] + KDO(2)-lipid (A) [periplasm] -> ADP [cytosol] + H+ [cytosol] + KDO(2)-lipid (A) [extracellular space] + Phosphate [cytosol]
   Genes: lptA [UMNK88_3962] and UMNK88_3963 and UMNK88_3961 and UMNK88_5207 and UMNK88_5208
   MetaNetX MNXR101083

38. Lipid A:hexadecanoate transferase (n-C16:0) (extracellular membrane) (LIPAHTex)
   H+ + Hexadecanoate (n-C16:0) + KDO(2)-lipid (A) -> H2O + Hepta-acylated KDO(2)-lipid (A)  (extracellular space)
   Genes: crcA [UMNK88_658]
   MetaNetX MNXR101079

39. Phosphoethanolamine transferase (c-C16:1) (PETNT161pp)
   KDO(2)-lipid (A) + Phosphatidylethanolamine (dihexadec-9enoyl, n-C16:1) -> 1,2-Diacyl-sn-glycerol (dihexadec-9-enoyl, n-C16:1) + Phosphoethanolamine KDO(2)-lipid (A)  (periplasm)
   Genes: UMNK88_4329
   MetaNetX MNXR102499

40. Phosphoethanolamine lipid A transport via ABC system (periplasm to extracellular) (ENLIPAabctex)
   ATP [cytosol] + Phosphoethanolamine KDO(2)-lipid (A) [periplasm] + H2O [cytosol] -> ADP [cytosol] + Phosphoethanolamine KDO(2)-lipid (A) [extracellular space] + H+ [cytosol] + Phosphate [cytosol]
   Genes: lptA [UMNK88_3962] and UMNK88_3963 and UMNK88_3961 and UMNK88_5207 and UMNK88_5208
   MetaNetX MNXR97922

41. Phosphoethanolamine transferase (c-C16:1) (PETNT181pp)
   KDO(2)-lipid (A) + Phosphatidylethanolamine (dioctadec-11-enoyl, n-C18:1) -> 1,2-Diacyl-sn-glycerol (dioctadec-11-enoyl, n-C18:1) + Phosphoethanolamine KDO(2)-lipid (A)  (periplasm)
   Genes: UMNK88_4329
   MetaNetX MNXR102500

42. Endotoxin Synthesis (palmitoleoyl ACP) (EDTXS3)
   Cis-hexadec-9-enoyl-[acyl-carrier protein] (n-C16:1) + KDO(2)-lipid IV(A) -> Acyl carrier protein + KDO(2)-lipid IV(A) with palmitoleoyl  (cytosol)
   Genes: UMNK88_2976
   MetaNetX MNXR97903

43. Endotoxin Synthesis (myristoyl transferase) (EDTXS4)
   KDO(2)-lipid IV(A) with palmitoleoyl + Myristoyl-ACP (n-C14:0ACP) -> Acyl carrier protein + Cold adapted KDO(2)-lipid (A)  (cytosol)
   Genes: msbB [UMNK88_2327]
   MetaNetX MNXR97904

44. Lipid (cold) A transport via ABC system (periplasm) (LIPACabcpp)
   ATP [cytosol] + H2O [cytosol] + Cold adapted KDO(2)-lipid (A) [cytosol] -> ADP [cytosol] + H+ [cytosol] + Cold adapted KDO(2)-lipid (A) [periplasm] + Phosphate [cytosol]
   Genes: msbA [UMNK88_1067]
   MetaNetX MNXR101077

45. Cold lipid A transport via ABC system (periplasm to extracellular) (CLIPAabctex)
   ATP [cytosol] + H2O [cytosol] + Cold adapted KDO(2)-lipid (A) [periplasm] -> ADP [cytosol] + H+ [cytosol] + Cold adapted KDO(2)-lipid (A) [extracellular space] + Phosphate [cytosol]
   Genes: lptA [UMNK88_3962] and UMNK88_3963 and UMNK88_3961 and UMNK88_5207 and UMNK88_5208
   MetaNetX MNXR96766

46. O16 antigen (x4) core oligosaccharide lipid A transport via ABC system (periplasm to extracellular) (O16A4COLIPAabctex)
   ATP [cytosol] + H2O [cytosol] + (O16 antigen)x4 core oligosaccharide lipid A [periplasm] -> ADP [cytosol] + H+ [cytosol] + (O16 antigen)x4 core oligosaccharide lipid A [extracellular space] + Phosphate [cytosol]
   Genes: lptA [UMNK88_3962] and UMNK88_3963 and UMNK88_3961 and UMNK88_5207 and UMNK88_5208
   MetaNetX MNXR102075

47. Rhamanosyl-N-acetylglucosamyl-undecaprenyl diphosphate O-acetyltransferase (LPS O16 antigen biosynthesis) (O16AT)
   Acetyl-CoA + Rhamanosyl-N-acetylglucosamyl-undecaprenyl diphosphate -> O-acetyl-rhamanosyl-N-acetylglucosamyl-undecaprenyl diphosphate + Coenzyme A  (cytosol)
   Genes: wbbJ
   MetaNetX MNXR102081

48. Glucosyltransferase II (LPS O16 antigen biosynthesis) (O16GLCT2)
   Galactofuranosyl-glucosyl-O-acetyl-rhamanosyl-N-acetylglucosamyl-undecaprenyl diphosphate + UDPglucose -> H+ + O16 antigen undecaprenyl diphosphate + UDP  (cytosol)
   MetaNetX MNXR143259

49. Sedoheptulose 7-phosphate isomerase (S7PI), EC 5.3.1.28
   Sedoheptulose 7-phosphate -> D-Glycero-D-manno-heptose 7-phosphate  (cytosol)
   Genes: gmhA [UMNK88_255]
   KEGG R05645, R09768; MetaNetX MNXR139387

50. D-glycero-D-manno-heptose 7-phosphate kinase (GMHEPK)
   ATP + D-Glycero-D-manno-heptose 7-phosphate -> ADP + D-Glycero-D-manno-heptose 1,7-bisphosphate + H+  (cytosol)
   Genes: rfaE [UMNK88_3803]
   MetaNetX MNXR143147

51. D-glycero-D-manno-heptose 1,7-bisphosphate phosphatase (GMHEPPA)
   D-Glycero-D-manno-heptose 1,7-bisphosphate + H2O -> D-Glycero-D-manno-heptose 1-phosphate + Phosphate  (cytosol)
   Genes: gmhB [UMNK88_206]
   MetaNetX MNXR100380

52. D-glycero-D-manno-hepose 1-phosphate adenyltransferase (GMHEPAT), EC 2.7.7.70
   ATP + D-Glycero-D-manno-heptose 1-phosphate + H+ -> ADP-D-glycero-D-manno-heptose + Diphosphate  (cytosol)
   Genes: rfaE [UMNK88_3803]
   Rhea 27468, 27466; KEGG R05644; MetaNetX MNXR100378

53. ADP-D-glycero-D-manno-heptose epimerase (AGMHE), EC 5.1.3.20
   ADP-D-glycero-D-manno-heptose -> ADP-L-glycero-D-manno-heptose  (cytosol)
   Genes: rfaD [UMNK88_4405]
   Rhea 17579, 17578; KEGG R05176; MetaNetX MNXR95551

54. UDP-glucuronate C-4'' decarboxylase (UDPGDC), EC 1.1.1.305
   Nicotinamide adenine dinucleotide + UDP-D-glucuronate -> CO2 + Nicotinamide adenine dinucleotide - reduced + UDP-4-keto-pyranose  (cytosol)
   Genes: UMNK88_2807
   Rhea 24703, 24705; KEGG R07658; MetaNetX MNXR105064

55. UDP-4''-ketopentose:UDP-4-amino-4-deoxy-L-arabinose aminotransferase (UDPKAAT), EC 2.6.1.87
   L-Glutamate + UDP-4-keto-pyranose <-> 2-Oxoglutarate + Uridine 5''-diphospho-{beta}-4-deoxy-4-amino-L-arabinose  (cytosol)
   Genes: UMNK88_2805
   Rhea 24712, 24710; KEGG R07659; MetaNetX MNXR105074

56. UDP-L-Ara4N formyltransferase (ULA4NFT), EC 2.1.2.13
   10-Formyltetrahydrofolate + Uridine 5''-diphospho-{beta}-4-deoxy-4-amino-L-arabinose -> H+ + 5,6,7,8-Tetrahydrofolate + Uridine 5''-diphospho-{beta}-4-deoxy-4-formamido-L-arabinose  (cytosol)
   Genes: UMNK88_2807
   Rhea 24708, 24706; KEGG R07660; MetaNetX MNXR105113

Genes: lptA, UMNK88_3963, UMNK88_3961, UMNK88_5207, UMNK88_5208, UMNK88_2722, msbA, rfaD, UMNK88_4603, UMNK88_4594, UMNK88_4601, UMNK88_4415, rfaE, gmhB, lpxL, msbB, UMNK88_2976, UMNK88_4414, rfaC, rfaF, rfaQ, kdsB, UMNK88_3960, kdsA, lpxB, UMNK88_2809, UMNK88_4417, crcA, wbbJ, gmhA, lpxK, UMNK88_4329, lpxD, acpP, lpxA, UMNK88_2807, UMNK88_2805, UMNK88_2808, UMNK88_2806, lpxC, UMNK88_2810, UMNK88_2812, lpxH